secretion protein SecF (secF, PA3820)

Organism: Pseudomonas aeruginosa PAO1
Location: Cytoplasmic Membrane
General function: secretion, intracellular protein transport
Specific function: P-P-bond-hydrolysis-driven protein transmembrane transporter activity